Organism: Escherichia coli K-12 MG1655
EC: 1.-.-.-
General function: Involved in electron carrier activity
Specific function: May be part of a multicomponent oxygenase involved in phenylacetyl-CoA hydroxylation

## Reactions
Phenylacetyl-CoA + Oxygen + NADPH + Hydrogen ion <=> 2-(1,2-Epoxy-1,2-dihydrophenyl)acetyl-CoA + Water + NADP

## Metabolites
2-(1,2-Epoxy-1,2-dihydrophenyl)acetyl-CoA; Hydrogen ion; NADP; NADPH; Oxygen; Phenylacetyl-CoA; Water

## Gene Ontology
Function: binding; catalytic activity; electron carrier activity; iron-sulfur cluster binding; metal cluster binding; oxidoreductase activity
Process: metabolic process; oxidation reduction

## References
PMID 9097039, PMID 9278503, PMID 10766858, PMID 9748275, PMID 16738553

Protein: Probable phenylacetic acid degradation NADH oxidoreductase paaE (paaE, b1392, UniProt P76081)